Organism: Mus musculus

Ligands in cell-cell communication lists:
[this receptor] (Coxsackievirus and adenovirus receptor homolog): listed by Baccin 2020, ConnectomeDB2025; membrane ligand; curators' verdict: correct; PMID 10814828
Jaml (Junctional adhesion molecule-like): listed by Baccin 2020; membrane ligand; curators' verdict: correct; PMID 15800062
Lnx2 (Ligand of Numb protein X 2): listed by CellTalkDB; PMID 16410001

Receptor: Cxadr
Protein name: Coxsackievirus and adenovirus receptor homolog